Organism: Homo sapiens
EC: 7.4.2.-
Specific function: ATPase that plays a critical role in regulating the surface expression of AMPA receptors (AMPAR), thereby regulating synaptic plasticity and learning and memory. Required for NMDA-stimulated AMPAR internalization and inhibition of GRIA1 and GRIA2 recycling back to the plasma membrane; these activities are ATPase-dependent (By similarity).

## Associated metabolites
Adenosine triphosphate; Water; ADP; Phosphate

## Pathways
Adenine phosphoribosyltransferase deficiency (APRT) (SMP00535); Adenosine Deaminase Deficiency (SMP00144); Adenylosuccinate Lyase Deficiency (SMP00167); AICA-Ribosiduria (SMP00168); Azathioprine Action Pathway (SMP00427); Gout or Kelley-Seegmiller Syndrome (SMP00365); Lesch-Nyhan Syndrome (LNS) (SMP00364); Mercaptopurine Action Pathway (SMP00428); Mitochondrial DNA depletion syndrome (SMP00536); Molybdenum Cofactor Deficiency (SMP00203); Myoadenylate deaminase deficiency (SMP00537); Purine metabolism (map00230); Purine Nucleoside Phosphorylase Deficiency (SMP00210); Thioguanine Action Pathway (SMP00430); Xanthine Dehydrogenase Deficiency (Xanthinuria) (SMP00220); Xanthinuria type I (SMP00512); Xanthinuria type II (SMP00513)

## Gene Ontology
Biological process: positive regulation of receptor internalization; negative regulation of synaptic transmission, glutamatergic; learning; memory
Cellular component: peroxisomal membrane; postsynaptic membrane; cell junction; plasma membrane; mitochondrion
Molecular function: ATP binding; ATPase activity

Protein: ATPase family AAA domain-containing protein 1 (gene ATAD1, UniProt Q8NBU5, HMDBP11625, locus 10q23.31); also called Thorase